Regulon: PyrR regulon
Organism: Streptococcus pyogenes M1 GAS
Source: RegPrecise 3
Regulator type: RNA regulatory element
Size: 7 genes in 3 operons
Method: comparative genomics reconstruction; positions are relative to the first gene's start codon
Biological process: Pyrimidine metabolism
Effector: PyrR
Regulator family: RF00515
Regulog: PyrR - Streptococcaceae

Regulated operons:
Operon pyrF-pyrE
  Element: ACACCTTTAAGTGAG... at -147 (score 72.2)
  pyrF (SPy0900): Orotidine 5'-phosphate decarboxylase (EC 4.1.1.23)
  pyrE (SPy0901): Orotate phosphoribosyltransferase (EC 2.4.2.10)
Operon pyrR-pyrP-pyrB-carA
  Element: ATTCCTTTAAAACAG... at -141 (score 72.3)
  pyrR (SPy0830): Uracil phosphoribosyltransferase (EC 2.4.2.9) / Pyrimidine operon regulatory protein PyrR
  pyrP (SPy0831): Xanthine/uracil permease
  pyrB (SPy0832): Aspartate carbamoyltransferase (EC 2.1.3.2)
  carA (SPy0833): Carbamoyl-phosphate synthase small chain (EC 6.3.5.5)
Operon SAG2058
  Element: ATACTACTTTAAACA... at -190 (score 27.8)
  SAG2058 (SPy1340): Predicted pyrimidine transporter, MFS superfamily
